MNXR150077: biochanin A,NADPH:oxygen oxidoreductase (3'-hydroxylating)

Reaction: biochanin A (MNXM1728) + H(+) (MNXM1) + O2 (MNXM735438) + NADPH (MNXM738702) = pratensein (MNXM3703) + NADP(+) (MNXM5) + H2O (WATER)
Mass and charge balanced.
Compounds:
- biochanin A (MNXM1728; chebi:58194), C16H11O5, charge -1, SMILES COC1=CC=C(C2=COC3=C(C2=O)C(O)=CC([O-])=C3)C=C1
- H(+) (MNXM1; mnx:PROTON), H, charge 1, SMILES [H+]
- O2 (MNXM735438; chebi:15379), O2, charge 0, SMILES O=O
- NADPH (MNXM738702; chebi:57783), C21H26N7O17P3, charge -4, SMILES NC(=O)C1=CN([C@@H]2O[C@H](COP(=O)([O-])OP(=O)([O-])OC[C@H]3O[C@@H](N4C=NC5=C4N=CN=C5N)[C@H](OP(=O)([O-])[O-])[C@@H]3O)[C@@H](O)[C@H]2O)C=CC1
- pratensein (MNXM3703; chebi:61323), C16H11O6, charge -1, SMILES COC1=C(O)C=C(C2=COC3=C(C2=O)C(O)=CC([O-])=C3)C=C1
- NADP(+) (MNXM5; chebi:58349), C21H25N7O17P3, charge -3, SMILES NC(=O)C1=CC=C[N+]([C@@H]2O[C@H](COP(=O)([O-])OP(=O)([O-])OC[C@H]3O[C@@H](N4C=NC5=C4N=CN=C5N)[C@H](OP(=O)([O-])[O-])[C@@H]3O)[C@@H](O)[C@H]2O)=C1
- H2O (WATER; mnx:WATER), H2O, charge 0, SMILES [H]O[H]
EC numbers: 1.14.13.52 (Transferred entry: 1.14.14.88); 1.14.14.88 (isoflavone 3'-hydroxylase)

The same reaction in each source database:
- SABIO-RK 14151: H+ + NADPH + O2 + Biochanin A = H2O + NADP+ + 3'-Hydroxybiochanin A
- ModelSEED rxn07590 (biochanin A,NADPH:oxygen oxidoreductase (3'-hydroxylating); R07776; formononetin,NADPH:oxygen oxidoreductase (3'-hydroxylating); isoflavone 3'-hydroxylase; isoflavone 3'-monooxygenase): NADPH + O2 + H+ + Biochanin A = H2O + NADP + Pratensein
- ModelSEED rxn23873 (isoflavone 3'-hydroxylase; RXN-3761.n; biochanin A,NADPH:oxygen oxidoreductase (3'-hydroxylating); formononetin,NADPH:oxygen oxidoreductase (3'-hydroxylating); isoflavone 3'-monooxygenase): NADPH + O2 + H+ + Biochanin A = H2O + NADP + Pratensein
- ModelSEED rxn23874 (isoflavone 3'-hydroxylase; RXN-3761.r; biochanin A,NADPH:oxygen oxidoreductase (3'-hydroxylating); formononetin,NADPH:oxygen oxidoreductase (3'-hydroxylating); isoflavone 3'-monooxygenase): NADPH + O2 + H+ + Biochanin A = H2O + NADP + Pratensein
